Organism: Homo sapiens
Source: HGNC, mainclass

Members (6):
- ELP1, ELP2, ELP3, ELP4, ELP5, ELP6

Category: Elongator acetyltransferase complex